Pathway: glycogen degradation
Organism: Escherichia coli O7:K1 (strain IAI39 / ExPEC)

Class: Glycan degradation

Member: Glycogen debranching enzyme, gene glgX (ECIAI39_3912), UniProt B7NMJ6, EC 3.2.1.196
  Hydrolysis of (1->6)-alpha-D-glucosidic linkages to branches with degrees of polymerization of three or four glucose residues in limit dextrin.
  Evidence for the pathway: by sequence model
